CNTROB (centrobin, centrosomal BRCA2 interacting protein)
Signalling relations curated in SPIKE. Organism: Homo sapiens.

Upstream: NEK2 activates (+) CNTROB by phosphorylation [Jeong 2007, PMID 17535851]
Upstream: ATM regulates (effect not stated) CNTROB by phosphorylation [Matsuoka 2007, PMID 17525332]
Interacts with: APTX (Y2H) [PMID 16713569, 17145710]